Causal activity model. Organism: Mus musculus.

1. G protein-coupled receptor activity, enabled by Hcar1 [direct assay: PMID 19047060]
   input: lactate [PMID 19047060]
   occurs in: membrane [PMID 19047060]
   part of: G protein-coupled receptor signaling pathway [PMID 19047060]

2. G protein-coupled receptor activity, enabled by Hcar2 [direct assay: PMID 19047060]
   occurs in: membrane [PMID 19047060]
   part of: G protein-coupled receptor signaling pathway [PMID 19047060]

3. G protein-coupled receptor activity, enabled by Ffar3 [direct assay: PMID 19047060]
   occurs in: membrane [PMID 19047060]
   part of: G protein-coupled receptor signaling pathway [PMID 19047060]

4. G protein-coupled receptor signaling pathway
   negatively regulates (-) lipid catabolic process [mutant phenotype: PMID 19047060]

Gene products: Ffar3, Hcar1, Hcar2

Model: PMID:19047060-LN-Hcar1 Mmus